Text mining of the figure suggests these Homo sapiens genes: EGFR, GRB2, MALT1, BCL10

Caption: Major AGTR1 signalling pathways linked to cancer cell proliferation, angiogenesis and EMT. AngII activated AGTR1 recruits a CARMA3-Bcl10-MALT1 (CBM) signalosome, which activates NFκB downstream signalling. CARMA3 protein might act as a scaffold in recruiting Bcl 10, MALT 1 and IKKγ, the regulatory subunit of the IKK complex. Wherein MALT1 plays a key role in stimulating IKK activity by K63 linked polyubiquitination utilizing IKKγ as a substrate. The activation of this pathway leads to cell proliferation, survival and migration. AngII activation of AGTR1 also leads to EGFR transactivation via ROS‐ dependent Src kinase activation, phosphorylating EGFR and the adaptor proteins GRB2 and SHC, resulting in prolonged EGFR–ERK signalling. Continuous Ang II stimulation may direct alterations in the gene expression and induce phenotypic change from epithelial-to-mesenchymal transition (EMT).
Paper: Role and therapeutic potential of G-protein coupled receptors in breast cancer progression and metastases. Anukriti Singh, et al. Eur J Pharmacol. 2015 Sep 15;763(Pt B):178-183. PMC4784721, F1
Pathway figure: Major AGTR1 signalling pathways linked to cancer cell proliferation, angiogenesis and EMT
